PTPRO
Organism: Homo sapiens
Identifier: Q16827
Protein name: Receptor-type tyrosine-protein phosphatase O

Regulation collected from pathway and interaction resources:
1. PXN (Paxillin) inhibits PTPRO [Adhesome; PMID 11238916, 19167335]
2. CEACAM8 (Cell adhesion molecule CEACAM8) acts on PTPRO [Cellinker; PMID 32589946]
3. KIT (Mast/stem cell growth factor receptor Kit) activates PTPRO [Cui2007, HPRD, PhosphoPoint, Wang; PMID 10397721]
4. MUSK (Muscle, skeletal receptor tyrosine-protein kinase) acts on PTPRO [Cellinker; PMID 32589946]
5. PIM1 (Serine/threonine-protein kinase pim-1) acts on PTPRO [HPRD, PhosphoPoint; PMID 11368509]
6. Signalling regulators without a cited paper, each activates PTPRO: KITLG [Wang]
7. ESR1 (Estrogen receptor) induces transcription of PTPRO [ExTRI, HTRIdb; PMID 19095770, 18414489]
8. FOSB+JUN complex induces transcription of PTPRO [ExTRI, NTNU.Curated; PMID 19095770, 22001392]
9. FOSB+JUNB complex induces transcription of PTPRO [ExTRI, NTNU.Curated; PMID 19095770, 22001392]
10. FOSB+JUND complex induces transcription of PTPRO [ExTRI, NTNU.Curated; PMID 19095770, 22001392]
11. FOSL1+JUN complex induces transcription of PTPRO [ExTRI, NTNU.Curated; PMID 19095770, 22001392]
12. FOSL1+JUNB complex induces transcription of PTPRO [ExTRI, NTNU.Curated; PMID 19095770, 22001392]
13. FOSL1+JUND complex induces transcription of PTPRO [ExTRI, NTNU.Curated; PMID 19095770, 22001392]
14. FOSL2+JUN complex induces transcription of PTPRO [ExTRI, NTNU.Curated; PMID 19095770, 22001392]
15. FOSL2+JUNB complex induces transcription of PTPRO [ExTRI, NTNU.Curated; PMID 19095770, 22001392]
16. FOSL2+JUND complex induces transcription of PTPRO [ExTRI, NTNU.Curated; PMID 19095770, 22001392]
17. FOS+JUN complex induces transcription of PTPRO [ExTRI, NTNU.Curated; PMID 19095770, 22001392]
18. FOS+JUNB complex induces transcription of PTPRO [ExTRI, NTNU.Curated; PMID 19095770, 22001392]
19. FOS+JUND complex induces transcription of PTPRO [ExTRI, NTNU.Curated; PMID 19095770, 22001392]
20. JUN (Transcription factor Jun) induces transcription of PTPRO [ExTRI, NTNU.Curated; PMID 19095770, 22001392]
21. JUN complex induces transcription of PTPRO [ExTRI, NTNU.Curated; PMID 19095770, 22001392]
22. JUNB complex induces transcription of PTPRO [ExTRI, NTNU.Curated; PMID 19095770, 22001392]
23. JUNB+JUND complex induces transcription of PTPRO [ExTRI, NTNU.Curated; PMID 19095770, 22001392]
24. JUND complex induces transcription of PTPRO [ExTRI, NTNU.Curated; PMID 19095770, 22001392]
25. JUN+JUNB complex induces transcription of PTPRO [ExTRI, NTNU.Curated; PMID 19095770, 22001392]
26. JUN+JUND complex induces transcription of PTPRO [ExTRI, NTNU.Curated; PMID 19095770, 22001392]
27. AR (Androgen receptor) regulates transcription of PTPRO [HTRIdb; PMID 20610535]
28. E2F1 (Transcription factor E2F1) induces transcription of PTPRO [TFactS, TRRUST, DoRothEA confidence A; PMID 18644370]
29. FOS (Protein c-Fos) induces transcription of PTPRO [ExTRI, NTNU.Curated; PMID 22001392]
30. FOXP3 (Forkhead box protein P3) regulates transcription of PTPRO [HTRIdb; PMID 20554955]
31. TP73 (Tumor protein p73) regulates transcription of PTPRO [HTRIdb; PMID 21245298]
32. hsa-miR-17-5p targets the mRNA of PTPRO [miR2Disease, miRTarBase; PMID 18644370, 27720936]
33. hsa-miR-6869-5p targets the mRNA of PTPRO [miRTarBase; PMID 34007244]
34. Binding partners, no direction known: ACTG1 [HPRD, SPIKE; PMID 16169070]; PTPRO [HINT, Lit-BM-17; PMID 15978577, 18058037]

Intercellular roles and location: adhesion, cell adhesion, cell surface, extracellular, intracellular, plasma membrane, plasma membrane transmembrane, receptor, transmembrane